ZKSCAN8
Organism: Homo sapiens
Identifier: Q15776
Protein name: Zinc finger protein with KRAB and SCAN domains 8

Regulation collected from pathway and interaction resources:
1. ATM (Serine-protein kinase ATM) acts on ZKSCAN8 [SPIKE; PMID 17525332]
2. AR (Androgen receptor) regulates transcription of ZKSCAN8 [HTRIdb; PMID 20610535]
3. FOXP3 (Forkhead box protein P3) regulates transcription of ZKSCAN8 [HTRIdb; PMID 20554955]
4. Binding partners, no direction known: PRNP [Lit-BM-17, SPIKE; PMID 18482256]; PRNP [Lit-BM-17, SPIKE; PMID 18482256]; ZNF444 [HINT, HuRI, IntAct; PMID 33961781, 32296183]

Intercellular roles and location: intracellular